1-Alkyl-sn-glycero-3-phosphocholines (cpd21771) in ModelSEED biochemistry

formula C9H21NO6PR, charge 0; SMILES *COC[C@@H](O)COP(=O)([O-])OCC[N+](C)(C)C

Synonyms: 1-organyl-2-lyso-sn-glycero-3-phosphocholine; 1-radyl-2-lyso-sn-glycero-3-phosphocholine; a 1-alkyl-2-lyso-sn-glycero-3-phosphocholine

MetaCyc 1-Alkyl-sn-glycero-3-phosphocholines

Formed in:
- 1-Alkyl-2-arachidonyl-sn-glycero-3-phosphocholine + 1-Alkyl-sn-glycero-3-phosphoethanolamine <=> 1-Alkyl-2-arachidonyl-sn-glycero-3-phosphoethanolamine + 1-Alkyl-sn-glycero-3-phosphocholines (rxn17458, EC 2.3.1.147)
- 1-Alkyl-sn-glycero-3-phosphoethanolamine + Organyl-acyl-glycero-phosphocholines <=> 1-Alkyl-sn-glycero-3-phosphocholines + Alkyl-acyl-gly-P-EtOH-amines (rxn17459, EC 2.3.1.148)
- 1-RADYL-2-ACYL-SN-GLYCERO-3-PHOSPHOLIPID + Alkyl-acetyl-glycero-phosphocholines <=> 1-Radyl-2-acetyl-sn-glycero-3-phospholipid + 1-Alkyl-sn-glycero-3-phosphocholines (rxn17460, EC 2.3.1.149)
- H2O + Alkyl-acetyl-glycero-phosphocholines <=> Acetate + H+ + 1-Alkyl-sn-glycero-3-phosphocholines (rxn17775, EC 3.1.1.47)
- 1-Alkyl-sn-glycero-3-phosphoethanolamine + Organyl-acyl-glycero-phosphocholines <=> 1-Alkyl-sn-glycero-3-phosphocholines + 1-Alkyl-2-acyl-glycerol-P-Etn (rxn60625)
Consumed in:
- 1-Alkyl-sn-glycero-3-phosphocholines + ACYL-COA <=> CoA + Organyl-acyl-glycero-phosphocholines (rxn17478, EC 2.3.1.63)
- Acetyl-CoA + 1-Alkyl-sn-glycero-3-phosphocholines <=> CoA + Alkyl-acetyl-glycero-phosphocholines (rxn17479, EC 2.3.1.67)